# Catsper2+Catsperb
Organism: Mus musculus

Ligands in cell-cell communication lists:
1. Progesterone (made or released through Hsd3b1): listed by CellChatDB v2; Progesterone signalling; non-protein signaling